EC 1.2.1.96: 4-hydroxybenzaldehyde dehydrogenase (NADP(+))

Reaction catalysed:
- 4-hydroxybenzaldehyde + NADP(+) + H2O = 4-hydroxybenzoate + NADPH + 2 H(+)
Other names: p-hydroxybenzaldehyde dehydrogenase
Comments:
- Involved in the aerobic pathway for degradation of toluene, 4-methylphenol, and 2,4-xylenol by several Pseudomonas strains.
- The enzyme is also active with 4-hydroxy-3-methylbenzaldehyde. cf. EC 1.2.1.64.
Class: Oxidoreductases (EC 1.-.-.-) > Acting on the aldehyde or oxo group of donors (EC 1.2.-.-) > With NAD(+) or NADP(+) as acceptor (EC 1.2.1.-)
Rhea reactions: 4-hydroxybenzaldehyde + NADP(+) + H2O = 4-hydroxybenzoate + NADPH + 2 H(+) (RHEA:47936)

Swiss-Prot proteins (2 in 2 organisms):
- Corynebacterium glutamicum (strain ATCC 13032 / DSM 20300 / JCM 1318 / BCRC 11384 / CCUG 27702 / LMG 3730 / NBRC 12168 / NCIMB 10025 / NRRL B-2784 / 534): vdh (Q8NMB0)
- Pseudomonas putida (Arthrobacter siderocapsulatus): pchA (Q59702)
